# PPARG-SVIL complex

Organism: Homo sapiens
Source: CORUM
Cell line: COS-1 cells
Purification: two hybrid; luminiscence technology
Reference: PMID 11792840

Survillin (SVIL)-modulated transcriptional activities of PPARG were shown by a PPARG reporter gene assay.

Subunits (2):
- PPARG (peroxisome proliferator activated receptor gamma): Peroxisome proliferator-activated receptor gamma
- SVIL (supervillin): Supervillin

Functions: nucleus; cellular response to hormone stimulus; response to estrogen; positive regulation of DNA-templated transcription
Drugs: Using luciferase reporter gene experiments in COS-1 cells, it was shown that (the non-FDA appoved drug) 15-deoxy-delta 12,14-prostaglandin J2 increases transactivation activity of the PPARG-SVIL complex (PMID: 11792840).
